MNXR133290: glutamate--cysteine ligase

Reaction: L-gamma-Glutamyl-3-aminoisobutanoate + ADP + phosphate = ATP + L-glutamate + 3-aminoisobutyric acid
Not balanced or not checked.
Compounds:
- L-gamma-Glutamyl-3-aminoisobutanoate (MNXM168115; sabiorkM:21273)
- ADP (MNXM40333; chebi:456216), C10H12N5O10P2, charge -3, SMILES NC1=NC=NC2=C1N=CN2[C@@H]1O[C@H](COP(=O)([O-])OP(=O)([O-])[O-])[C@@H](O)[C@H]1O
- phosphate (MNXM9; chebi:43474), HO4P, charge -2, SMILES [H]OP(=O)([O-])[O-]
- ATP (MNXM3; chebi:30616), C10H12N5O13P3, charge -4, SMILES NC1=NC=NC2=C1N=CN2[C@@H]1O[C@H](COP(=O)([O-])OP(=O)([O-])OP(=O)([O-])[O-])[C@@H](O)[C@H]1O
- L-glutamate (MNXM741173; chebi:29985), C5H8NO4, charge -1, SMILES [NH3+][C@@H](CCC(=O)[O-])C(=O)[O-]
- 3-aminoisobutyric acid (MNXM9987; chebi:27389), C4H9NO2, charge 0, SMILES CC(CN)C(=O)O
EC numbers: 6.3.2.2 (glutamate--cysteine ligase)

The same reaction in each source database:
- SABIO-RK 7216: ATP + L-Glutamate + 3-Aminoisobutanoate = ADP + Phosphate + L-gamma-Glutamyl-3-aminoisobutanoate
